Regulon: RPH1 regulon
Organism: Saccharomyces cerevisiae S288c
Source: YEASTRACT+ (part 2 of 4)
Targets: 5779 genes: 92 with DNA binding evidence, 5766 with expression evidence, 79 with both
Sign: positive means that the factor raises the gene's expression
Systematic name: YER169W
Product: Rph1p

ADH1, REX4, YOL079W, BRX1, RIB2, INP54, PRS5, MAM3, GPD2, GAL11, YOL050C, NOP12, RPS15, RPP2A, MSE1, TSR4, DIS3, RCL1, TOP1, RRP6, UTP23, TSR3, YOR008C-A, YOR019W, SFM1,
YOR041C, DBP5, RAT1, ETT1, NOB1, YOR062C, RPL3, BUD21, LPX1, TMA46, RKI1, RPS7A, RPO31, RIO1, EFT1, IRC14, IDH2, PNO1, YOR146W, ATG40, SLP1, PET123, MTR10, GLN4, YOR169C,
DCS2, ALE1, MPC54, TUF1, GEP3, NOC2, STE4, RFC1, WTM1, MGE1, PUS7, TMA16, YOR263C, DSE3, FSF1, YTM1, YOR283W, RRP36, RPS10A, RRS1, UAF30, ISW2, SLY41, SNU66, YOR309C,
NOP58, RPL20B, SPS4, YOR314W, SFG1, COT1, YOR318C, HSH49, YOR338W, RPA43, RPA190, YOR342C, MSC6, CIR2, HAP5, PRT1, RPS12, MRS6, NDD1, ALD4, FIT2, FIT3, YOR389W, DIM1, KEL3,
RPL36B, YPL247C, SRP68, RVB2, YPL229W, NEW1, RPL1A, BMS1, CBP3, NIP7, SRP72, TYW1, PGC1, TPK2, YIG1, RPL7B, YPL197C, RSA1, RTT10, YPL182C, PPQ1, MRPL40, BEM4, CDC60, PET20,
AIM44, TGS1, PRP46, PPT2, NOP53, RPL33A, YPL142C, UME1, ISU1, COX11, RPL5, NAN1, DBP1, MSD1, ELP4, MGR2, NOG1, RPS6A, ELP3, RPS9A, RPL21B, UBP16, YPL068C, VPS28, CWC27,
TIM50, ALD6, CAM1, YPL044C, NOP4, ISM1, SUV3, VTC3, IRC15, MRPS16, RRP12, LSP1, REC8, RPA135, MRX21, YPR015C, TIF6, AGC1, CCL1, TIP41, TIF5, RPL43A, YPR044C, MSF1, TAH18,
ROX1, HOS1, RPL11A, ISR1, RPC40, MRD1, YPR123C, CTR1, YLH47, YPR127W, RPS23B, YPR136C, RRP9, TAZ1, YPR142C, RRP15, NOC4, SUE1, TPO3, GPH1, SGV1, TIF3, GDB1, AQY1, OPT2,
ARR3, GDH3, BDH2, ECM1, PEX22, ACS1, OAF1, PTA1, CLN3, CYC3, FUN12, MAK16, CCR4, KIN3, YAT1, SWH1, PHO11, MIX23, RPL32, MRP21, RPL23A, ALG3, NUP170, RPS8A, KTI11,
AST1, TOD6, ECM13, FUI1, URA7, MRPL16, YBL028C, RPL19B, NCL1, FUS3, FMT1, HIR1, PDR3, UTP20, NTH2, COQ1, YBR012C, KAP104, SCO2, RKM3, RPL4A, CHS2, FIG1, QDR3, TCM62,
RPS11B, REG2, YBR051W, YRO2, PRP6, TRM7, TIP1, TAT1, HSP26, RPG1, TEC1, MIS1, RPL19A, EXO70, SCP160, PRY1, PRY3, UTP18, MPM1, MRPL8, COA3, TDH1, MTR4, UBX6, AIM22,
GYP6, LOH1, HCA4, YER053C-A, LSO2, YIL046W-A, TAR1, YLR154C-H, YLR154C-G, RRT15, YLR285C-A, YNL042W-B, YBR196C-B, ADF1, YLR157W-D, YCL048W-A, YDL022C-A, YAL059C-A, YBL039C-A, YBR121C-A, YCR047W-A, YEL053W-A, YER137W-A, YER165C-A, YFL021C-A,
YGL123C-A, YHR069C-A, YIR020C-B, YKR075W-A, YLL044W, YLR286W-A, YMR141W-A, YPL250W-A, YPL135C-A, YPR160C-A

RNA-seq analysis - WT vs TF Deletion (indirect evidence; Shu 2020, PMID 32619236). Strain BY4741. Condition: Ethanol medium - Overexpression media lacked leucine to ensure plasmid selection. The cultures grown for 70 h in ethanol medium were diluted twice with a fresh medium to ensure continuous growth. Genes positively regulated (1278):
FLO9, YBR089W, YBR090C, YBR096W, FES1, YMC2, CMD1, YSA1, LYS2, OPY1, CCZ1, ADH5, RTC2, TBS1, SLI15, ICS2, IFA38, YSY6, TYR1, UMP1, SWD3, EHT1, SMP1, PGI1, PCS60,
OM14, ARC40, PRP5, THI2, ALG7, HIS7, DUT1, RIB5, MIC12, TSC10, SDH8, RIF1, YBR287W, BSD2, CTP1, PCA1, MAL33, MAL32, COS2, CHA1, MRC1, MIC10, LRE1, KTA1, PDI1,
YCL041C, GRX1, HIS4, KCC4, RER1, DFP3, MAK31, HTL1, YCR023C, YCR025C, NPP1, SNT1, RBK1, YCR043C, TAH1, HCM1, SSK22, ERS1, PTC6, AHC2, TRX3, HMRA1, YCR099C, EMA35, YCR101C,
YCR102C, COS7, MPH2, SOR2, AAD4, YDL242W, YDL241W, LRG1, YPD1, GYP7, MFG1, OST4, GDH2, YDL211C, UGA4, GGC1, ARF1, INH1, AIT1, YDL177C, PAR32, YDL172C, GLT1, UGA3, CDC9,
YDL163W, YDL162C, ENT1, DMO2, MSH5, RPN5, ARF2, SRF1, STF1, YFH1, PHO2, DUN1, GET3, PMT1, PMT5, YDL085C-A, NDE2, YET3, BDF2, CBS1, YDL068W, COX9, IDP1, PSA1, MCH1,
KNH1, GPR1, ARP2, RPN4, ERP3, SLX5, YDL011C, GRX6, YDL009C, PTC1, ATP16, MCD1, TRP1, YDR008C, PSF1, DAD1, GCV1, PST2, LYS14, CPP3, ARO3, KRS1, NRG1, HEM13, UBC5,
LCB2, FMP16, SED1, TVP23, AFR1, SSS1, ILT1, UBC13, MSH6, BMH2, PDS1, INO2, SWF1, ARO1, SAC6, RUB1, KGD2, CTH1, YDR154C, CPR1, HOM2, CDC37, HSP42, NGG1, SDH4,
SCC2, SAS4, SPC19, YDR209C, CPP2, UPC2, ADR1, RAD9, GTB1, ADK1, FMN1, AMD2, YDR249C, YAP6, EXG2, TLD1, PMP3, GCN2, ZIP1, SSD1, ATP5, CPR5, PMT7, GIC2, PIB1,
YFT2, DAD4, TIM11, YDR327W, SKP1, GPI8, ATP22, TRP4, SPC110, SEM1, VPS74, FRQ1, ATP17, RGA2, ARO10, SAC7, IAT4, RPB7, TRS120, ARO80, RPN9, PPM1, DOT1, YHP1, TSA2,
DIG2, VPS60, RIB3, ITR1, SAM2, GIN4, SMT3, EUG1, SNA2, HLR1, QCR7, APA2, CAB1, KRE28, HSP31, YRF1-1, DLD3, AVT2, CIN8, SOM1, HHY1, PCM1, FRD1, UTR2, ANP1,
SPF1, BUD16, SNU13, RIP1, GCN4, IRC22, MNN1, PMI40, SEC3, PRE1, HEM14, BUD25, BIM1, SPC25, SBH2, GPA2, YAT2, GLN3, SPO73, HOM3, HIS1, GPP2, ICL1, ARG56, RNR1,
ALD5, SBH1, TRP2, MET6, PUP3, RAD51, SHC1, RTT105, SWI4, COM2, PMD1, MAG1, GCG1, BCK2, RPH1, GRX4, TMT1, ECM32, DMC1, TOG1, DDI3, AAD16, AAD6, EMP47, FMP32,
ACT1, YPT1, TUB2, YFL032W, HAC1, CAF16, PAU5, LPD1, SMX2, MDJ1, YFL015C, HSP12, AUA1, WWM1, SMC1, YPI1, YFR006W, MIC19, CSS2, HIS2, MET10, SMC2, QCR6, SAP155, ERJ5,
KEG1, CNN1, KGD4, PRE4, RPN12, YFR056C, IRC7, YFR057W, COS12, YGL262W, ZRT1, HXK2, RTG2, PDE1, ANK1, EMC4, SAP4, OST5, VRG4, SDT1, EDC1, BOL2, CHC1, ARO8, EMP24,
YIP4, COX13, YGL188C, COX4, STR3, MND1, ATG1, YGL176C, HUR1, PMR1, RAD54, ARI1, LYS5, NUT1, ARO2, SNT2, SOH1, GPG1, YGL118C, ARO5, YGL114W, MLC1, YGK1, TOS8, PAN2,
SPC105, MPS2, PYC1, DUO1, PKP2, RAD6, GEP7, PRM8, RIM8, YGL039W, OCH1, VIR1, CWH41, TRP5, STT3, GET1, SCL1, MPO1, PMC1, CDH1, MSB2, UGA1, MTL1, ACB1, NQM1,
TAM41, ERG25, SPT4, ROM1, CTT1, ASK10, CLB6, CLD1, YGR126W, YGR127W, PRE9, TPO2, BTN2, YGR153W, TRS65, CLC1, YGR182C, QCR9, TYS1, BUB1, CRH1, SNG1, YPP1, ADE3, SER2,
TRX2, RTA1, CCH1, TOS2, NAS6, MPC3, PUP2, APL6, FOL2, TAF1, BGL2, IMA1, MAL13, MAL12, COS6, COS8, YHL042W, MUP3, OCA5, YHL017W, DUR3, QCR10, STP2, VPS29, ARG4,
YHI9, SLT2, VMA10, FSH1, YHR049C-A, SMF2, COX6, CUP1-1, CUP1-2, GIC1, PCL5, SAE3, KSP1, ERP5, CIA2, EPT1, YHR131C, ECM14, IGO2, ARO9, CHS7, RPC10, RTT107, YAP1801, MPC2,
DNA2, YHR180W, ERG9, AIM46, RPN10, CRG1, IMD2, YIL165C, NIT1, VPR1, YIL141W, AXL2, ASG1, KGD1, AYR1, SIM1, RPI1, PRM5, HIS5, POR2, COX5B, YIL108W, PRK1, LYS12, SEC28,
RPN2, SER33, YIL067C, FIS1, YRB2, ARC15, VHR1, GPP1, MMF1, NEO1, AGE2, APQ12, CAP2, IRR1, ATG45, YKE4, VID28, TIR3, YIA6, MSL1, YIR016W, MET28, DAL7, LYS1, YPS6,
YIR042C, VTH2, REE1, YJL213W, YJL206C, ECM25, ACO2, SWE1, GON7, MNN11, RBH1, KRE9, RFA3, CPS1, TOH1, QCR8, HAL5, PIR5, FAR1, FBP26, INO1, ROQ1, YJL132W, ASF1, PRM10,
YJL107C, GSM1, MEF2, CHS6, MAD3, COX16, MET3, ILV3, BNA1, RBH2, HUL4, VPS55, TAH11, CYC1, KCH1, APS2, ARP3, OPI3, MIR1, TMH11, JSN1, ECM27, CPA2, YMR1, NNF1,
STE24, ILM1, DMO1, ATP2, ENT3, STR2, MET5, IML1, YJR142W, MGM101, DAN1, DAL5, YJR154W, AAD10, SOR1, MPH3, COS5, MCH2, COS9, SRY1, JEN1, SAC1, TRP3, YKT6, CNB1,
MTR2, COY1, PIR3, YKL162C-A, KDX1, RCN1, RSM22, MRP8, SDH3, RCI50, YPK1, OAC1, SBA1, RAD27, SLD2, AAT1, GFA1, YKL102C, HSL1, CWP2, CWP1, BUD2, MIF2, MDH1, VMA5,
SMY1, YKL069W, YNK1, YKL066W, YET1, BLI1, TOA2, LPX2, DCW1, PRI2, PHD1, PTM1, AIM26, YKL033W-A, YKL030W, MFI2, ATP7, PUT3, ARC19, MET14, MEH1, YKR012C, PRY2, YPT52, MIC60,
VPS51, PLN1, HFL1, GLG1, KTR2, MET1, DRE2, AIM29, MSA2, DAD2, SRL3, SKG1, FLO10, COF1, SDH2, VPS13, TPO1, SSA2, SPA2, BPT1, EMC6, YEH1, SSK1, PSR2, COX12,
NFG1, TRX1, STU2, EMA19, PER33, SPC3, RAX2, SUL2, CDC45, LCL2, YLR111W, TML25, YPS1, YPS3, SLX4, YLR140W, ACF2, SHH4, SWI6, TOS4, SKG3, NCW2, ATG38, TUB4, CPR6,
YLR217W, CCC1, YLR225C, EST1, TOP3, THI7, ERF2, IRC20, RCK2, SSP120, TMA7, NNT1, SEC72, YLR294C, ATP14, EXG1, SPH1, CDC3, TMA10, JIP3, MID2, FKS1, GAS2, ILV5, ATG33,
ARC18, ELO3, PSY3, FBP1, CTF3, SMC6, REH1, COX8, PUN1, VPS36, RPN13, DIF1, LSM3, SIR3, ECM7, VMA6, SST2, PDP3, NBP1, ERO1, PGA3, TUB3, NGL3, NAB6, YML116W-A,
ATR1, ZDS2, PRE8, RPM2, UFO1, ATP18, TDA9, CFF1, BET5, PIF1, RSE1, YMD8, RAD52, TSA1, YOX1, CVM2, ERV25, YAP1, YPT7, PLB1, ADI1, STB4, FMS1, MAC1, UBC7,
RSF1, MIH1, NUP116, STB2, ARG7, UBX4, SDD2, PDS5, CTF18, YMR084W, YMR085W, CTF13, SNO1, SNZ1, MUB1, SRT1, SPC24, SHH3, ASI1, NCW1, GID8, YMR135W-A, GAT2, RIM11, FDO1,
YIM1, INP2, ALD3, ALD2, SIP18, FPY1, SPT21, CTL1, ADD37, HSC82, SGS1, VTI1, CLN1, ROT1, ERG2, INP1, ORA1, TAF9, DFG5, CUS1, COX7, CUE1, BUL1, CAT8, TDA1,
YMR294W-A, GSR1, YMR304C-A, SCW10, FKS3, GAS1, PRE5, YMR315W, DIA1, YMR316C-A, FET4, YMR321C, SNO4, ERR3, PAU19, DDI2, AAD14, FIG4, ABH1, RFA2, SKP2, TOS6, RIM21, MSB3, RFC3,
PCL1, SEC21, WSC2, HCH1, PRM1, CAF120, GOR1, TOF1, SEC2, YIF1, ATX1, SUI1, SLA2, PDR16, URE2, CNM67, ADE12, MGS1, YNL208W, NNR1, CHS1, APC1, SKO1, CUZ1, YNL143C,
FPR1, NRK1, FAR11, ESBP6, MLS1, LEU4, MET4, OCA1, YNL095C, TOP2, MKT1, END3, TPM1, APJ1, YNL058C, YNL057W, POR1, COX5A, SFB2, YIP3, YNL043C, YNL040W, NCE103, HHT2, HHF2,
CRZ1, ARK1, YNL019C, SPO1, SIS1, LST8, CIT1, VPS27, NRM1, CSE2, CPR8, PPG1, HUB1, SOL1, ARC35, FPK1, LYS9, BRE5, BIO4, BIO3, MNT4, YNR061C, YNR065C, YNR066C, YNR068C,
BSC5, AAD15, CSS3, GRE2, DCP1, SPT20, PSF3, ARG8, VPS68, SMF1, MCH4, SKM1, ZEO1, WSC3, SPO21, MSH2, MHF1, PHM7, ATG19, AVO1, ATP19, MET22, ARG1, THI20, RRT8,
PRE6, YOL036W, YOL035C, OPI10, ESC8, CMK2, YOL014W, CSI2, RPB11, YSP3, SGT2, SLG1, RTS1, YOR015W, ERP4, ROD1, HSP10, STI1, CIN5, EXO1, SHE4, PEP12, WHI2, IRC23, RSB1,
ASE1, CYT1, MSA1, SGO1, CDC21, DIA2, OST3, KTR1, CRC1, YOR102W, OST2, PIN2, YOR105W, CIM1, RPT5, PFY1, CAT5, ORT1, VPS17, BAG7, SIA1, MDM32, PDR5, PUP1, DDP1,
YRM1, SER1, SLK19, LIP5, MCA1, YOR203W, PTP2, SAS5, RUD3, STE13, RCN2, ODC2, RPB8, DGA1, SRL1, YOR248W, NAT5, TRE2, RPN8, TPO4, RIM20, RDL1, YOR292C, MUM3, MBF1,
YOR302W, CPA1, MCH5, DGK1, FAA1, SNC2, KRE5, TEA1, PUT4, CIN1, GDS1, SNX3, PRE10, YOR365C, YOR366W, SCP1, GDH1, YOR385W, HSP33, ERR1, PAU21, HSP32, SAM3, SAM4, PBI1,
ATP15, KAR9, ACM1, YPL264C, FUM1, APM1, THI21, CLN2, BBP1, ATG41, CIN2, HSP82, VMA11, SSO1, FLC1, SAR1, RKM1, OXR1, POS5, TRE1, NIP100, OYE3, DAP1, REV3, SVS1,
PRM4, RAD53, ODC1, HHO1, SPC29, YPL114W, YPL113C, GDE1, SSU1, RLM1, YPL088W, ATP4, GCR1, PDR12, SUR1, KTR6, OAZ1, SGF11, MRX11, EGD1, SVL3, SKS1, RAD1, SWI1, RET3,
NCR1, SUT2, YPR012W, CMR3, ATP20, YOP1, MCM16, NHP6A, YPR053C, SEC8, YMC1, YPR059C, JID1, OPY2, YPR077C, YPR078C, DIB1, MDM36, RDS3, SYT1, LEC1, DBF20, MEP3, KAR3, ASN1,
PIN3, CUR1, KRE6, RHO1, MET16, CSA1, DPB2, SMX3, ATG13, MLC2, QCR2, HPA2, SGE1, COX1, AI1, AI2, AI3, AI4, AI5_ALPHA, COB, BI4, FLC2, BOL3, YAL045C, BOL1,
GCV3, CDC24, MTW1, PRP45, DRS2, LTE1, PMT2, NTG1, SYN8, ERP2, SSA1, YAL004W, ERP1, RFA1, SEN34, DFP1, UIP3, RTG3, SFT2, ECM21, YBL100C, ATP1, BRN1, BOI1, CDC27,
ATG8, YBL077W, SSA3, SEF1, PRX1, KIP1, YBL062W, SKT5, PIN4, COR1, ERD2, YBL036C, PET9, HAP3, POP8, PEP1, ACH1, HTA2, HTB2, ECM15, GPI18, RCR1, UGA2, DSF2, CHS3,
EDS1, PDX3, CSG2, ATP3, FAT1, CST26, FMP23, TSC3, NRG2, ALG14, YBR071W, RDH54, ECM33, UBC4, YBR085C-A, RFC5, POL30, KHA1, TOK1, SRS2, SIP4, ARG3, SMC3, ARG2, BNA3,
KAR2, YJL032W, NFT1, COQ21, YCR024C-B, EGO2, YDR003W-A, CSH1, YDR524C-B, YHR050W-A, CMI7, DPI8, MCO6, YKL096C-B, LYS21, HSK3, YLR264C-A, YLR342W-A, KSH1, YOL038C-A, MCO10, COA2, SPO24, MNC1, SUS1,
YGR161W-C, YDR524W-C, WIP1, ATG44, YLR146W-A, MRA1, YPR145C-A, YBL113W-A, YBR056C-B, YDR320W-B, YDR354C-A, YDR510C-A, YER068C-A, YER090C-A, YFL031C-A, YFR010W-A, YHR052W-A, YHR054W-A, YHR137C-A, YIR017W-A, YIR030W-A, YLL067W-A, YLR120W-A, YMR307C-A, YNL103W-A,
YOL085W-A, YOR073W-A, YOR396C-A

RNA-seq analysis - WT vs TF Deletion (indirect evidence; Shu 2020, PMID 32619236). Strain BY4741. Condition: Grown in YPD to OD600 of 0.8 at 30 ºC. Treated with rapamycin for 2h (100 nM). Transcription factor gene deletion. Genes positively regulated (1278):
FLO9, YBR089W, YBR090C, YBR096W, FES1, YMC2, CMD1, YSA1, LYS2, OPY1, CCZ1, ADH5, RTC2, TBS1, SLI15, ICS2, IFA38, YSY6, TYR1, UMP1, SWD3, EHT1, SMP1, PGI1, PCS60,
OM14, ARC40, PRP5, THI2, ALG7, HIS7, DUT1, RIB5, MIC12, TSC10, SDH8, RIF1, YBR287W, BSD2, CTP1, PCA1, MAL33, MAL32, COS2, CHA1, MRC1, MIC10, LRE1, KTA1, PDI1,
YCL041C, GRX1, HIS4, KCC4, RER1, DFP3, MAK31, HTL1, YCR023C, YCR025C, NPP1, SNT1, RBK1, YCR043C, TAH1, HCM1, SSK22, ERS1, PTC6, AHC2, TRX3, HMRA1, YCR099C, EMA35, YCR101C,
YCR102C, COS7, MPH2, SOR2, AAD4, YDL242W, YDL241W, LRG1, YPD1, GYP7, MFG1, OST4, GDH2, YDL211C, UGA4, GGC1, ARF1, INH1, AIT1, YDL177C, PAR32, YDL172C, GLT1, UGA3, CDC9,
YDL163W, YDL162C, ENT1, DMO2, MSH5, RPN5, ARF2, SRF1, STF1, YFH1, PHO2, DUN1, GET3, PMT1, PMT5, YDL085C-A, NDE2, YET3, BDF2, CBS1, YDL068W, COX9, IDP1, PSA1, MCH1,
KNH1, GPR1, ARP2, RPN4, ERP3, SLX5, YDL011C, GRX6, YDL009C, PTC1, ATP16, MCD1, TRP1, YDR008C, PSF1, DAD1, GCV1, PST2, LYS14, CPP3, ARO3, KRS1, NRG1, HEM13, UBC5,
LCB2, FMP16, SED1, TVP23, AFR1, SSS1, ILT1, UBC13, MSH6, BMH2, PDS1, INO2, SWF1, ARO1, SAC6, RUB1, KGD2, CTH1, YDR154C, CPR1, HOM2, CDC37, HSP42, NGG1, SDH4,
SCC2, SAS4, SPC19, YDR209C, CPP2, UPC2, ADR1, RAD9, GTB1, ADK1, FMN1, AMD2, YDR249C, YAP6, EXG2, TLD1, PMP3, GCN2, ZIP1, SSD1, ATP5, CPR5, PMT7, GIC2, PIB1,
YFT2, DAD4, TIM11, YDR327W, SKP1, GPI8, ATP22, TRP4, SPC110, SEM1, VPS74, FRQ1, ATP17, RGA2, ARO10, SAC7, IAT4, RPB7, TRS120, ARO80, RPN9, PPM1, DOT1, YHP1, TSA2,
DIG2, VPS60, RIB3, ITR1, SAM2, GIN4, SMT3, EUG1, SNA2, HLR1, QCR7, APA2, CAB1, KRE28, HSP31, YRF1-1, DLD3, AVT2, CIN8, SOM1, HHY1, PCM1, FRD1, UTR2, ANP1,
SPF1, BUD16, SNU13, RIP1, GCN4, IRC22, MNN1, PMI40, SEC3, PRE1, HEM14, BUD25, BIM1, SPC25, SBH2, GPA2, YAT2, GLN3, SPO73, HOM3, HIS1, GPP2, ICL1, ARG56, RNR1,
ALD5, SBH1, TRP2, MET6, PUP3, RAD51, SHC1, RTT105, SWI4, COM2, PMD1, MAG1, GCG1, BCK2, RPH1, GRX4, TMT1, ECM32, DMC1, TOG1, DDI3, AAD16, AAD6, EMP47, FMP32,
ACT1, YPT1, TUB2, YFL032W, HAC1, CAF16, PAU5, LPD1, SMX2, MDJ1, YFL015C, HSP12, AUA1, WWM1, SMC1, YPI1, YFR006W, MIC19, CSS2, HIS2, MET10, SMC2, QCR6, SAP155, ERJ5,
KEG1, CNN1, KGD4, PRE4, RPN12, YFR056C, IRC7, YFR057W, COS12, YGL262W, ZRT1, HXK2, RTG2, PDE1, ANK1, EMC4, SAP4, OST5, VRG4, SDT1, EDC1, BOL2, CHC1, ARO8, EMP24,
YIP4, COX13, YGL188C, COX4, STR3, MND1, ATG1, YGL176C, HUR1, PMR1, RAD54, ARI1, LYS5, NUT1, ARO2, SNT2, SOH1, GPG1, YGL118C, ARO5, YGL114W, MLC1, YGK1, TOS8, PAN2,
SPC105, MPS2, PYC1, DUO1, PKP2, RAD6, GEP7, PRM8, RIM8, YGL039W, OCH1, VIR1, CWH41, TRP5, STT3, GET1, SCL1, MPO1, PMC1, CDH1, MSB2, UGA1, MTL1, ACB1, NQM1,
TAM41, ERG25, SPT4, ROM1, CTT1, ASK10, CLB6, CLD1, YGR126W, YGR127W, PRE9, TPO2, BTN2, YGR153W, TRS65, CLC1, YGR182C, QCR9, TYS1, BUB1, CRH1, SNG1, YPP1, ADE3, SER2,
TRX2, RTA1, CCH1, TOS2, NAS6, MPC3, PUP2, APL6, FOL2, TAF1, BGL2, IMA1, MAL13, MAL12, COS6, COS8, YHL042W, MUP3, OCA5, YHL017W, DUR3, QCR10, STP2, VPS29, ARG4,
YHI9, SLT2, VMA10, FSH1, YHR049C-A, SMF2, COX6, CUP1-1, CUP1-2, GIC1, PCL5, SAE3, KSP1, ERP5, CIA2, EPT1, YHR131C, ECM14, IGO2, ARO9, CHS7, RPC10, RTT107, YAP1801, MPC2,
DNA2, YHR180W, ERG9, AIM46, RPN10, CRG1, IMD2, YIL165C, NIT1, VPR1, YIL141W, AXL2, ASG1, KGD1, AYR1, SIM1, RPI1, PRM5, HIS5, POR2, COX5B, YIL108W, PRK1, LYS12, SEC28,
RPN2, SER33, YIL067C, FIS1, YRB2, ARC15, VHR1, GPP1, MMF1, NEO1, AGE2, APQ12, CAP2, IRR1, ATG45, YKE4, VID28, TIR3, YIA6, MSL1, YIR016W, MET28, DAL7, LYS1, YPS6,
YIR042C, VTH2, REE1, YJL213W, YJL206C, ECM25, ACO2, SWE1, GON7, MNN11, RBH1, KRE9, RFA3, CPS1, TOH1, QCR8, HAL5, PIR5, FAR1, FBP26, INO1, ROQ1, YJL132W, ASF1, PRM10,
YJL107C, GSM1, MEF2, CHS6, MAD3, COX16, MET3, ILV3, BNA1, RBH2, HUL4, VPS55, TAH11, CYC1, KCH1, APS2, ARP3, OPI3, MIR1, TMH11, JSN1, ECM27, CPA2, YMR1, NNF1,
STE24, ILM1, DMO1, ATP2, ENT3, STR2, MET5, IML1, YJR142W, MGM101, DAN1, DAL5, YJR154W, AAD10, SOR1, MPH3, COS5, MCH2, COS9, SRY1, JEN1, SAC1, TRP3, YKT6, CNB1,
MTR2, COY1, PIR3, YKL162C-A, KDX1, RCN1, RSM22, MRP8, SDH3, RCI50, YPK1, OAC1, SBA1, RAD27, SLD2, AAT1, GFA1, YKL102C, HSL1, CWP2, CWP1, BUD2, MIF2, MDH1, VMA5,
SMY1, YKL069W, YNK1, YKL066W, YET1, BLI1, TOA2, LPX2, DCW1, PRI2, PHD1, PTM1, AIM26, YKL033W-A, YKL030W, MFI2, ATP7, PUT3, ARC19, MET14, MEH1, YKR012C, PRY2, YPT52, MIC60,
VPS51, PLN1, HFL1, GLG1, KTR2, MET1, DRE2, AIM29, MSA2, DAD2, SRL3, SKG1, FLO10, COF1, SDH2, VPS13, TPO1, SSA2, SPA2, BPT1, EMC6, YEH1, SSK1, PSR2, COX12,
NFG1, TRX1, STU2, EMA19, PER33, SPC3, RAX2, SUL2, CDC45, LCL2, YLR111W, TML25, YPS1, YPS3, SLX4, YLR140W, ACF2, SHH4, SWI6, TOS4, SKG3, NCW2, ATG38, TUB4, CPR6,
YLR217W, CCC1, YLR225C, EST1, TOP3, THI7, ERF2, IRC20, RCK2, SSP120, TMA7, NNT1, SEC72, YLR294C, ATP14, EXG1, SPH1, CDC3, TMA10, JIP3, MID2, FKS1, GAS2, ILV5, ATG33,
ARC18, ELO3, PSY3, FBP1, CTF3, SMC6, REH1, COX8, PUN1, VPS36, RPN13, DIF1, LSM3, SIR3, ECM7, VMA6, SST2, PDP3, NBP1, ERO1, PGA3, TUB3, NGL3, NAB6, YML116W-A,
ATR1, ZDS2, PRE8, RPM2, UFO1, ATP18, TDA9, CFF1, BET5, PIF1, RSE1, YMD8, RAD52, TSA1, YOX1, CVM2, ERV25, YAP1, YPT7, PLB1, ADI1, STB4, FMS1, MAC1, UBC7,
RSF1, MIH1, NUP116, STB2, ARG7, UBX4, SDD2, PDS5, CTF18, YMR084W, YMR085W, CTF13, SNO1, SNZ1, MUB1, SRT1, SPC24, SHH3, ASI1, NCW1, GID8, YMR135W-A, GAT2, RIM11, FDO1,
YIM1, INP2, ALD3, ALD2, SIP18, FPY1, SPT21, CTL1, ADD37, HSC82, SGS1, VTI1, CLN1, ROT1, ERG2, INP1, ORA1, TAF9, DFG5, CUS1, COX7, CUE1, BUL1, CAT8, TDA1,
YMR294W-A, GSR1, YMR304C-A, SCW10, FKS3, GAS1, PRE5, YMR315W, DIA1, YMR316C-A, FET4, YMR321C, SNO4, ERR3, PAU19, DDI2, AAD14, FIG4, ABH1, RFA2, SKP2, TOS6, RIM21, MSB3, RFC3,
PCL1, SEC21, WSC2, HCH1, PRM1, CAF120, GOR1, TOF1, SEC2, YIF1, ATX1, SUI1, SLA2, PDR16, URE2, CNM67, ADE12, MGS1, YNL208W, NNR1, CHS1, APC1, SKO1, CUZ1, YNL143C,
FPR1, NRK1, FAR11, ESBP6, MLS1, LEU4, MET4, OCA1, YNL095C, TOP2, MKT1, END3, TPM1, APJ1, YNL058C, YNL057W, POR1, COX5A, SFB2, YIP3, YNL043C, YNL040W, NCE103, HHT2, HHF2,
CRZ1, ARK1, YNL019C, SPO1, SIS1, LST8, CIT1, VPS27, NRM1, CSE2, CPR8, PPG1, HUB1, SOL1, ARC35, FPK1, LYS9, BRE5, BIO4, BIO3, MNT4, YNR061C, YNR065C, YNR066C, YNR068C,
BSC5, AAD15, CSS3, GRE2, DCP1, SPT20, PSF3, ARG8, VPS68, SMF1, MCH4, SKM1, ZEO1, WSC3, SPO21, MSH2, MHF1, PHM7, ATG19, AVO1, ATP19, MET22, ARG1, THI20, RRT8,
PRE6, YOL036W, YOL035C, OPI10, ESC8, CMK2, YOL014W, CSI2, RPB11, YSP3, SGT2, SLG1, RTS1, YOR015W, ERP4, ROD1, HSP10, STI1, CIN5, EXO1, SHE4, PEP12, WHI2, IRC23, RSB1,
ASE1, CYT1, MSA1, SGO1, CDC21, DIA2, OST3, KTR1, CRC1, YOR102W, OST2, PIN2, YOR105W, CIM1, RPT5, PFY1, CAT5, ORT1, VPS17, BAG7, SIA1, MDM32, PDR5, PUP1, DDP1,
YRM1, SER1, SLK19, LIP5, MCA1, YOR203W, PTP2, SAS5, RUD3, STE13, RCN2, ODC2, RPB8, DGA1, SRL1, YOR248W, NAT5, TRE2, RPN8, TPO4, RIM20, RDL1, YOR292C, MUM3, MBF1,
YOR302W, CPA1, MCH5, DGK1, FAA1, SNC2, KRE5, TEA1, PUT4, CIN1, GDS1, SNX3, PRE10, YOR365C, YOR366W, SCP1, GDH1, YOR385W, HSP33, ERR1, PAU21, HSP32, SAM3, SAM4, PBI1,
ATP15, KAR9, ACM1, YPL264C, FUM1, APM1, THI21, CLN2, BBP1, ATG41, CIN2, HSP82, VMA11, SSO1, FLC1, SAR1, RKM1, OXR1, POS5, TRE1, NIP100, OYE3, DAP1, REV3, SVS1,
PRM4, RAD53, ODC1, HHO1, SPC29, YPL114W, YPL113C, GDE1, SSU1, RLM1, YPL088W, ATP4, GCR1, PDR12, SUR1, KTR6, OAZ1, SGF11, MRX11, EGD1, SVL3, SKS1, RAD1, SWI1, RET3,
NCR1, SUT2, YPR012W, CMR3, ATP20, YOP1, MCM16, NHP6A, YPR053C, SEC8, YMC1, YPR059C, JID1, OPY2, YPR077C, YPR078C, DIB1, MDM36, RDS3, SYT1, LEC1, DBF20, MEP3, KAR3, ASN1,
PIN3, CUR1, KRE6, RHO1, MET16, CSA1, DPB2, SMX3, ATG13, MLC2, QCR2, HPA2, SGE1, COX1, AI1, AI2, AI3, AI4, AI5_ALPHA, COB, BI4, FLC2, BOL3, YAL045C, BOL1,
GCV3, CDC24, MTW1, PRP45, DRS2, LTE1, PMT2, NTG1, SYN8, ERP2, SSA1, YAL004W, ERP1, RFA1, SEN34, DFP1, UIP3, RTG3, SFT2, ECM21, YBL100C, ATP1, BRN1, BOI1, CDC27,
ATG8, YBL077W, SSA3, SEF1, PRX1, KIP1, YBL062W, SKT5, PIN4, COR1, ERD2, YBL036C, PET9, HAP3, POP8, PEP1, ACH1, HTA2, HTB2, ECM15, GPI18, RCR1, UGA2, DSF2, CHS3,
EDS1, PDX3, CSG2, ATP3, FAT1, CST26, FMP23, TSC3, NRG2, ALG14, YBR071W, RDH54, ECM33, UBC4, YBR085C-A, RFC5, POL30, KHA1, TOK1, SRS2, SIP4, ARG3, SMC3, ARG2, BNA3,
KAR2, YJL032W, NFT1, COQ21, YCR024C-B, EGO2, YDR003W-A, CSH1, YDR524C-B, YHR050W-A, CMI7, DPI8, MCO6, YKL096C-B, LYS21, HSK3, YLR264C-A, YLR342W-A, KSH1, YOL038C-A, MCO10, COA2, SPO24, MNC1, SUS1,
YGR161W-C, YDR524W-C, WIP1, ATG44, YLR146W-A, MRA1, YPR145C-A, YBL113W-A, YBR056C-B, YDR320W-B, YDR354C-A, YDR510C-A, YER068C-A, YER090C-A, YFL031C-A, YFR010W-A, YHR052W-A, YHR054W-A, YHR137C-A, YIR017W-A, YIR030W-A, YLL067W-A, YLR120W-A, YMR307C-A, YNL103W-A,
YOL085W-A, YOR073W-A, YOR396C-A

RNA-seq analysis - WT vs TF Deletion (indirect evidence; Shu 2020, PMID 32619236). Strain BY4741. Condition: Steady state carbon-limited chemostat cultures operated at a dilution rate of 0.05 per h by continuous addition of medium (feed concentration of glucose, 10 g/liter) at 30°C. pH controlled at 5, aerated with 0.5 volume of air/volume of liquid/min and with 800 rpm agitation. Transcription factor gene deletion. Genes negatively regulated (663):
PHO5, PBY1, VID24, YSA1, MRPL36, PTC4, ATG14, ATG42, IRA1, MRPS9, ARA1, NPL4, ECM31, YPC1, MBA1, PCH2, LDH1, MET8, PDB1, PCS60, VVS1, GPX2, MRPL37, SDH8, MRPL27,
CHA1, KAR4, KTA1, YCL042W, GID7, ATG22, MXR2, FUS1, NFS1, YCP4, ADP1, YCR013C, SLM5, IMG1, TVS1, ATG15, CPR4, FUB1, AHC2, TRX3, CSM1, ABP1, GIT1, THI13, ADY3,
GUD1, PTP1, YDL218W, MRPL11, PPH22, MRX19, UGX2, SFA1, DMO2, ATG9, YDL144C, ARF2, CDC53, STF1, YDL124W, SNA4, TMA17, YDL086W, NDE2, MDH3, MCH1, PBP4, SLC1, KNH1, MRX9,
DIA3, GPM2, NTH1, ATG31, RAD28, MIX14, PST2, EHD3, RSM10, PST1, TGL2, UBC5, DOA4, PET100, BMH2, TVP15, TMN2, MRPL1, YDR154C, CPR1, ARG82, UBC1, CBS2, COQ4, AHA1,
MRPL7, YDR248C, CHL4, MSW1, CCC2, DPP1, MGP12, IPK1, OMS1, UBX5, MRPS28, HXT3, MRP1, TRR1, CNL1, SEM1, YPR1, BCS1, COI1, YDR396W, NCB2, DIT1, MRP20, PDR15, CYM1,
PPN1, UGO1, YDR476C, PHO8, PAC11, PKH1, MZM1, RSM28, GMC1, SDH7, HSP31, FDC1, YDR541C, DLD3, HPA3, RML2, UBC8, YEA4, FMP52, MIG3, CHZ1, PHM8, MXR1, ERG28, PIC2,
HMF1, PET117, GPP2, THO1, PTC2, MET6, IES5, PUP3, SHC1, AVT6, VFA1, MAG1, OXA1, GCG1, DNF1, ADK2, TMT1, BMH1, FMP10, SNZ3, AGP3, OTU1, WWM1, BLM10, YFH7,
IGD1, YFR018C, FAB1, LSB3, BNA6, MTO1, SAP4, MIG2, SIP2, DSD1, ATG1, TOS3, AMS1, SCS3, GPG1, VPS73, YGL069C, MNP1, PYC1, ALG13, HEM2, AGA2, ERG4, UGA1, DPC29,
TIM21, RME1, UFD1, MCO32, COX18, GID10, PEX8, TOM20, MRP13, SHY1, PHB1, PEX4, TPO2, GPC1, UBR1, XKS1, YGR201C, TRX2, PET54, AMA1, PHB2, NAS6, KEL2, PEX21, LSC2,
COQ6, GND2, RAD2, SAY1, YOR1, ERV29, ARN1, VMR1, ECM29, YLF2, ETP1, MRP4, SOD2, TDA3, DIA4, YSC84, MAS2, PUT2, FYV4, HTD2, PCL5, SAM35, HXT4, HXT1, GRE3,
TRR2, YHR112C, APE4, COX23, SPL2, YHR140W, MRPL6, ATG7, CTR2, FMO1, GND1, MDM31, NVJ1, PHO12, CSS1, PFK26, RSM25, AVT7, MAM33, YIL055C, MMF1, BCY1, YIL014C-A, DOT5, EGH1,
DAL1, DAL4, IRC24, HYR1, GTT1, YPS6, HXT9, REE1, MBB1, SOP4, ATG36, ATP12, CPS1, ASG7, YJL163C, FMP33, CIS3, TIM17, GLG2, AIM23, NCA3, PAM16, MRPL49, TPH3, PRE3,
ESS1, BNA1, PET191, VPS55, SSC1, OSM1, ARP3, OPI3, BNA2, YJR096W, RSM26, SOD1, RSM7, YJR114W, IBA57, EFM3, DAN4, THI11, SRY1, UBA1, CBT1, MIA40, MST1, SDS22, ACP1,
CNB1, STE3, YKL177W, MRPL38, YKL169C, APE2, NNR2, MCR1, MRPL31, MYO3, SBA1, YKL107W, APE1, CYT2, HOT13, YET1, MDM35, MRP17, OSH6, MRPL13, PAM17, GPT2, YKR075C, ECM4, MRPL20,
UBP11, GEX2, AYT1, LDB18, VPS13, UBI4, COX17, DNM1, YLR001C, PAM18, TEN1, LOT6, IZH3, AAT2, ADE16, SMF3, TRX1, OSW2, MEF1, XYL2, LAM6, EMP46, XDJ1, AHP1, YLR126C,
DCN1, TIS11, RKM5, ASP3-1, ASP3-2, ASP3-3, ASP3-4, MAS1, TAG1, IDP2, TFS1, YLR179C, MSS51, HMX1, FRE1, COA4, BNA5, YLR232W, HSP60, DCS1, CTS1, COQ11, YLR297W, ECM38, PEX30,
YLR326W, YLR345W, CIS1, DIC1, YLR349W, NIT3, LUG1, TAL1, ATG33, STP3, CCW14, ATG23, CAR2, MRPL4, FMP27, YLR456W, GTR1, COQ5, DAK1, AMD1, RCF1, TSA1, MRPL39, YAP1, MIX17,
MRPL3, YMR027W, SAM37, AVO2, AIP1, YKU80, HFD1, REC114, AIM36, MRPS8, MME1, ALD2, DDR48, YMR173W-A, PAI3, ADD37, MRPS17, YMR196W, MRPL44, ROY1, CUE1, URA10, DSK2, ATR2, MRPL33,
ABZ2, PRC1, UBP15, YMR315W, SNZ2, ATP11, MRPS18, ERG24, MRPL17, ATG2, ZWF1, YNL234W, NNR1, MRPL19, YNL184C, YGP1, NSG2, CUZ1, SRV2, NAM9, YNL134C, TOM22, CPT1, YNL115C, RAS2,
APP1, YNL092W, MSK1, LAT1, IDH1, PBI2, YNL011C, TIM23, MRPL50, ALG12, MRPS12, RSM19, MRX15, AGA1, MAN2, YOL160W, CSS3, ENB1, IMA2, HXT11, FRE7, GRE2, YOL150C, PEX11, SMF1,
SHR5, ATG34, ATG19, SDH5, MAM3, RRT8, LDS2, MDM38, MIM1, TLG2, SGT2, HSP10, GLO4, TOM6, SGT1, LPX1, TCB1, IAH1, BAG7, IRC14, IDH2, LSC1, ATG40, PDR5, ISN1,
PET123, DDP1, DCS2, MPC54, GSP2, AIM41, HER1, WTM1, MKK1, YOR238W, RDL1, YOR289W, CPA1, COT1, KRE5, YOR338W, MSC6, GDS1, HAP5, FIT2, FIT3, MDL2, YPL257W, YAH1, GYP5,
GRE1, PGC1, MIY2, RTC6, MRPL40, SET6, PEP4, PPT2, ISU1, COX11, RNY1, DBP1, MRP51, MSD1, FMP30, YDC1, UBP16, GRX5, OAZ1, VTC3, IRC15, HST2, MRPS16, SNF8, PDH1,
AIM45, MRX21, AGC1, YME1, MSF1, ATG11, ISA2, TMH18, YPR099C, MRPL51, HOB2, YPR123C, CTR1, YLH47, YPR127W, TOM5, TAZ1, TPO3, MRP2, YPR172W, ATG13, GDH3, BDH2, BDH1, PEX22,
AIM2, GCV3, CYC3, YAL037W, SNC1, FUN14, SSA1, PRM9, YAT1, PHO11, MIX23, SCS22, MRP21, AST1, PRX1, CMC2, PRE7, PIM1, PDR3, ECM15, COQ1, UGA2, YBR013C, GAL7, SCO2,
ETR1, FIG1, TCM62, ZTA1, FMP23, RFS1, YBR053C, YRO2, MRX18, ARG3, YJL070C, YJL068C, YJL067W, MPM1, MRPL8, COA3, BNA3, YHC3, TIM54, AIM22, SDH9, YCL012C, LYS20, YER053C-A, YHR007C-A,
YHR175W-A, YLR156C-A, YLR154C-H, MEO1, YCL048W-A, CMI8, YBR126W-B, YDL086C-A, YIR036W-A, YKR075W-A, YLR286W-A, YOL083C-A, YPL135C-A

RNA-seq analysis - WT vs TF Deletion (indirect evidence; Shu 2020, PMID 32619236). Strain BY4741. Condition: Grown in YPD to OD600 of 0.8 at 30 ºC. Transcription factor gene deletion. Genes negatively regulated (663):
PHO5, PBY1, VID24, YSA1, MRPL36, PTC4, ATG14, ATG42, IRA1, MRPS9, ARA1, NPL4, ECM31, YPC1, MBA1, PCH2, LDH1, MET8, PDB1, PCS60, VVS1, GPX2, MRPL37, SDH8, MRPL27,
CHA1, KAR4, KTA1, YCL042W, GID7, ATG22, MXR2, FUS1, NFS1, YCP4, ADP1, YCR013C, SLM5, IMG1, TVS1, ATG15, CPR4, FUB1, AHC2, TRX3, CSM1, ABP1, GIT1, THI13, ADY3,
GUD1, PTP1, YDL218W, MRPL11, PPH22, MRX19, UGX2, SFA1, DMO2, ATG9, YDL144C, ARF2, CDC53, STF1, YDL124W, SNA4, TMA17, YDL086W, NDE2, MDH3, MCH1, PBP4, SLC1, KNH1, MRX9,
DIA3, GPM2, NTH1, ATG31, RAD28, MIX14, PST2, EHD3, RSM10, PST1, TGL2, UBC5, DOA4, PET100, BMH2, TVP15, TMN2, MRPL1, YDR154C, CPR1, ARG82, UBC1, CBS2, COQ4, AHA1,
MRPL7, YDR248C, CHL4, MSW1, CCC2, DPP1, MGP12, IPK1, OMS1, UBX5, MRPS28, HXT3, MRP1, TRR1, CNL1, SEM1, YPR1, BCS1, COI1, YDR396W, NCB2, DIT1, MRP20, PDR15, CYM1,
PPN1, UGO1, YDR476C, PHO8, PAC11, PKH1, MZM1, RSM28, GMC1, SDH7, HSP31, FDC1, YDR541C, DLD3, HPA3, RML2, UBC8, YEA4, FMP52, MIG3, CHZ1, PHM8, MXR1, ERG28, PIC2,
HMF1, PET117, GPP2, THO1, PTC2, MET6, IES5, PUP3, SHC1, AVT6, VFA1, MAG1, OXA1, GCG1, DNF1, ADK2, TMT1, BMH1, FMP10, SNZ3, AGP3, OTU1, WWM1, BLM10, YFH7,
IGD1, YFR018C, FAB1, LSB3, BNA6, MTO1, SAP4, MIG2, SIP2, DSD1, ATG1, TOS3, AMS1, SCS3, GPG1, VPS73, YGL069C, MNP1, PYC1, ALG13, HEM2, AGA2, ERG4, UGA1, DPC29,
TIM21, RME1, UFD1, MCO32, COX18, GID10, PEX8, TOM20, MRP13, SHY1, PHB1, PEX4, TPO2, GPC1, UBR1, XKS1, YGR201C, TRX2, PET54, AMA1, PHB2, NAS6, KEL2, PEX21, LSC2,
COQ6, GND2, RAD2, SAY1, YOR1, ERV29, ARN1, VMR1, ECM29, YLF2, ETP1, MRP4, SOD2, TDA3, DIA4, YSC84, MAS2, PUT2, FYV4, HTD2, PCL5, SAM35, HXT4, HXT1, GRE3,
TRR2, YHR112C, APE4, COX23, SPL2, YHR140W, MRPL6, ATG7, CTR2, FMO1, GND1, MDM31, NVJ1, PHO12, CSS1, PFK26, RSM25, AVT7, MAM33, YIL055C, MMF1, BCY1, YIL014C-A, DOT5, EGH1,
DAL1, DAL4, IRC24, HYR1, GTT1, YPS6, HXT9, REE1, MBB1, SOP4, ATG36, ATP12, CPS1, ASG7, YJL163C, FMP33, CIS3, TIM17, GLG2, AIM23, NCA3, PAM16, MRPL49, TPH3, PRE3,
ESS1, BNA1, PET191, VPS55, SSC1, OSM1, ARP3, OPI3, BNA2, YJR096W, RSM26, SOD1, RSM7, YJR114W, IBA57, EFM3, DAN4, THI11, SRY1, UBA1, CBT1, MIA40, MST1, SDS22, ACP1,
CNB1, STE3, YKL177W, MRPL38, YKL169C, APE2, NNR2, MCR1, MRPL31, MYO3, SBA1, YKL107W, APE1, CYT2, HOT13, YET1, MDM35, MRP17, OSH6, MRPL13, PAM17, GPT2, YKR075C, ECM4, MRPL20,
UBP11, GEX2, AYT1, LDB18, VPS13, UBI4, COX17, DNM1, YLR001C, PAM18, TEN1, LOT6, IZH3, AAT2, ADE16, SMF3, TRX1, OSW2, MEF1, XYL2, LAM6, EMP46, XDJ1, AHP1, YLR126C,
DCN1, TIS11, RKM5, ASP3-1, ASP3-2, ASP3-3, ASP3-4, MAS1, TAG1, IDP2, TFS1, YLR179C, MSS51, HMX1, FRE1, COA4, BNA5, YLR232W, HSP60, DCS1, CTS1, COQ11, YLR297W, ECM38, PEX30,
YLR326W, YLR345W, CIS1, DIC1, YLR349W, NIT3, LUG1, TAL1, ATG33, STP3, CCW14, ATG23, CAR2, MRPL4, FMP27, YLR456W, GTR1, COQ5, DAK1, AMD1, RCF1, TSA1, MRPL39, YAP1, MIX17,
MRPL3, YMR027W, SAM37, AVO2, AIP1, YKU80, HFD1, REC114, AIM36, MRPS8, MME1, ALD2, DDR48, YMR173W-A, PAI3, ADD37, MRPS17, YMR196W, MRPL44, ROY1, CUE1, URA10, DSK2, ATR2, MRPL33,
ABZ2, PRC1, UBP15, YMR315W, SNZ2, ATP11, MRPS18, ERG24, MRPL17, ATG2, ZWF1, YNL234W, NNR1, MRPL19, YNL184C, YGP1, NSG2, CUZ1, SRV2, NAM9, YNL134C, TOM22, CPT1, YNL115C, RAS2,
APP1, YNL092W, MSK1, LAT1, IDH1, PBI2, YNL011C, TIM23, MRPL50, ALG12, MRPS12, RSM19, MRX15, AGA1, MAN2, YOL160W, CSS3, ENB1, IMA2, HXT11, FRE7, GRE2, YOL150C, PEX11, SMF1,
SHR5, ATG34, ATG19, SDH5, MAM3, RRT8, LDS2, MDM38, MIM1, TLG2, SGT2, HSP10, GLO4, TOM6, SGT1, LPX1, TCB1, IAH1, BAG7, IRC14, IDH2, LSC1, ATG40, PDR5, ISN1,
PET123, DDP1, DCS2, MPC54, GSP2, AIM41, HER1, WTM1, MKK1, YOR238W, RDL1, YOR289W, CPA1, COT1, KRE5, YOR338W, MSC6, GDS1, HAP5, FIT2, FIT3, MDL2, YPL257W, YAH1, GYP5,
GRE1, PGC1, MIY2, RTC6, MRPL40, SET6, PEP4, PPT2, ISU1, COX11, RNY1, DBP1, MRP51, MSD1, FMP30, YDC1, UBP16, GRX5, OAZ1, VTC3, IRC15, HST2, MRPS16, SNF8, PDH1,
AIM45, MRX21, AGC1, YME1, MSF1, ATG11, ISA2, TMH18, YPR099C, MRPL51, HOB2, YPR123C, CTR1, YLH47, YPR127W, TOM5, TAZ1, TPO3, MRP2, YPR172W, ATG13, GDH3, BDH2, BDH1, PEX22,
AIM2, GCV3, CYC3, YAL037W, SNC1, FUN14, SSA1, PRM9, YAT1, PHO11, MIX23, SCS22, MRP21, AST1, PRX1, CMC2, PRE7, PIM1, PDR3, ECM15, COQ1, UGA2, YBR013C, GAL7, SCO2,
ETR1, FIG1, TCM62, ZTA1, FMP23, RFS1, YBR053C, YRO2, MRX18, ARG3, YJL070C, YJL068C, YJL067W, MPM1, MRPL8, COA3, BNA3, YHC3, TIM54, AIM22, SDH9, YCL012C, LYS20, YER053C-A, YHR007C-A,
YHR175W-A, YLR156C-A, YLR154C-H, MEO1, YCL048W-A, CMI8, YBR126W-B, YDL086C-A, YIR036W-A, YKR075W-A, YLR286W-A, YOL083C-A, YPL135C-A

RNA-seq analysis - WT vs TF Deletion (indirect evidence; Shu 2020, PMID 32619236). Strain BY4741. Condition: Steady state carbon-limited chemostat cultures operated at a dilution rate of 0.05 per h by continuous addition of medium (feed concentration of glucose, 10 g/liter) at 30°C. pH controlled at 5, aerated with 0.5 volume of air/volume of liquid/min and with 800 rpm agitation. Transcription factor gene deletion. Genes positively regulated (426):
YBR113W, OPY1, SPP381, EHT1, SMP1, GDT1, DUR12, ARO4, TSC10, KRR1, LRE1, AGP1, KCC4, YCR006C, HTL1, NPP1, SNT1, RAD18, YDL241W, LRG1, GYP7, SSB1, YDL228C, YDL211C, CWC2,
SNF3, RPL35A, RPL41A, INH1, AIT1, GLT1, ENT1, MSH5, SAS10, YDL152W, RPL35B, RPL41B, SRF1, RPL31A, CBS1, COX9, RPS29B, ATP16, MCD1, PSF1, NRG1, HEM13, RRP8, RRP1, INO2,
YDR133C, RGP1, EKI1, CTH1, ACL4, UPC2, ADR1, SWM1, TLD1, GCN2, ZIP1, SUR2, ATP5, TFB1, GPI8, ATP17, ARO10, TRS31, ITR1, RPL37B, GIN4, SNA2, HLR1, QCR7, KRE28,
AVT2, ANP1, ECM10, RIP1, EAF5, PRP22, SPO73, SAP1, HIS1, RPL34A, ALD5, SER3, FLO8, MYG1, YER158C, BCK2, RPH1, BRR2, GRX4, ECM32, MOB2, GYP8, YFR006W, RPL29, QCR6,
YFR056C, IRC7, YFR057W, COS12, YGL262W, ZRT1, ADE57, VRG4, EDC1, SKI8, IME4, COX13, COX4, SAE2, NUT1, RPL9A, CUE3, RPL28, YGL102C, YGK1, MPC1, RIM8, OCH1, MIG1, RPL24A,
RPL30, CDH1, TAM41, ADE6, ROM1, NOP7, YGR114C, YGR115C, SPT6, BTN2, MTR3, TRS65, YGR176W, ATF2, QCR9, SER2, ZPR1, YHB1, MPC3, SDA1, MES1, MAL11, EFM1, WSC4, OPI1,
MCO14, QCR10, TCD1, ERG11, ARG4, RPS27B, FSH1, SMF2, COX6, CUP1-1, CUP1-2, NOP10, EPT1, ARO9, RPL42B, IMD2, SMU2, AXL2, ASG1, STH1, POG1, HIS5, SLM1, SDS3, RCI37,
VHR1, RPL34B, TIR3, YIA6, PRI1, YIR016W, YIR042C, ACO2, RPS14B, RPL39, BUD19, YJL182C, RBH1, TOH1, QCR8, YJL107C, MEF2, ILV3, HUL4, ANB1, FIP1, URA8, CPA2, NNF1, DMO1,
ATP2, RSF2, ASH1, COY1, RPS27A, SRP102, HAP4, UTP11, YJU2, BUD2, CAB3, MUD2, MSN4, TMA19, ASK1, MAK11, SPT23, ATP7, MRT4, RPL14A, RQT4, RPC37, HFL1, MSA2, PXL1,
PTR2, RPL40B, YLL053C, AQY2, FPS1, SSK1, PSR2, SDO1, COX12, RGR1, ACF2, RMP1, RPS31, UPS2, SWI6, RPL37A, CCC1, YLR225C, RCK2, YEF3, MCM5, RPS30A, YLR294C, ATP14, CDC25,
RSC2, ADE13, RPS22B, PSY3, RPS29A, COX8, SKI2, PUN1, DIF1, FPR4, NDI1, YML119W, BUL2, RPM2, YML090W, FPR3, IMD4, YMD8, LFT1, RPS17A, TAF11, GIS4, HXT2, MAC1, RSF1,
